MNXR164844: [acyl-carrier-protein] S-malonyltransferase

Reaction: holo [BryU acyl-carrier protein] + malonyl-CoA = malonyl-[BryU acyl-carrier protein] + CoA
Mass and charge balanced.
Compounds:
- holo [BryU acyl-carrier protein] (MNXM1089689; metacycM:BryU-ACP), C14H25N3O8PS*2, charge -1, SMILES [*]N[C@@H](COP(=O)([O-])OCC(C)(C)[C@@H](O)C(=O)NCCC(=O)NCCS)C([*])=O
- malonyl-CoA (MNXM1106093; chebi:57384), C24H33N7O19P3S, charge -5, SMILES CC(C)(COP(=O)([O-])OP(=O)([O-])OC[C@H]1O[C@@H](N2C=NC3=C2N=CN=C3N)[C@H](O)[C@@H]1OP(=O)([O-])[O-])[C@@H](O)C(=O)NCCC(=O)NCCSC(=O)CC(=O)[O-]
- malonyl-[BryU acyl-carrier protein] (MNXM1089782; metacycM:Malonyl-BryU-ACP), C17H26N3O11PS*2, charge -2, SMILES [*]N[C@@H](COP(=O)([O-])OCC(C)(C)[C@@H](O)C(=O)NCCC(=O)NCCSC(=O)CC(=O)[O-])C([*])=O
- CoA (MNXM727276; chebi:57287), C21H32N7O16P3S, charge -4, SMILES CC(C)(COP(=O)([O-])OP(=O)([O-])OC[C@H]1O[C@@H](N2C=NC3=C2N=CN=C3N)[C@H](O)[C@@H]1OP(=O)([O-])[O-])[C@@H](O)C(=O)NCCC(=O)NCCS
EC numbers: 2.3.1.39 ([acyl-carrier-protein] S-malonyltransferase)

The same reaction in each source database:
- MetaCyc RXN-20481: malonyl-CoA + holo [BryU acyl-carrier protein] => coenzyme A + malonyl-[BryU acyl-carrier protein]
